Drug: Atomoxetine hydrochloride (JAN/USP)
KEGG drug D02574
Also called: Tomoxetine hydrochloride; Strattera (TN)

[Properties]
Formula: C17H21NO. HCl
Exact mass: 291.1390
Mol weight: 291.81

[Efficacy]
Stimulant (central), Selective noradrenaline reuptake inhibitor (NRI)

[Diseases]
Attention-deficit/hyperactivity disorder

[Targets]
SLC6A2 (NAT1)

[Pathways of the targets]
Synaptic vesicle cycle (hsa04721)

[Metabolism]
Enzyme: CYP2D6

[Class]
Neuropsychiatric agent
DG03085  Selective norepinephrine reuptake inhibitor (NRI)
Metabolizing enzyme substrate
DG01644  CYP2D6 substrate

[Products]
ATOMOXETINE (A-S Medication Solutions), ATOMOXETINE (A-S Medication Solutions), ATOMOXETINE (A-S Medication Solutions), ATOMOXETINE (A-S Medication Solutions), ATOMOXETINE (A-S Medication Solutions), ATOMOXETINE (A-S Medication Solutions), ATOMOXETINE (A-S Medication Solutions), ATOMOXETINE (A-S Medication Solutions), ATOMOXETINE (A-S Medication Solutions), ATOMOXETINE (A-S Medication Solutions), ATOMOXETINE (A-S Medication Solutions), ATOMOXETINE (A-S Medication Solutions), ATOMOXETINE (A-S Medication Solutions), ATOMOXETINE (A-S Medication Solutions), ATOMOXETINE (American Health Packaging), ATOMOXETINE (Aurobindo Pharma Limited), ATOMOXETINE (AvKARE), ATOMOXETINE (Bryant Ranch Prepack), ATOMOXETINE (Bryant Ranch Prepack), ATOMOXETINE (Bryant Ranch Prepack), ATOMOXETINE (Bryant Ranch Prepack), ATOMOXETINE (Bryant Ranch Prepack), ATOMOXETINE (Bryant Ranch Prepack), ATOMOXETINE (Bryant Ranch Prepack), ATOMOXETINE (Bryant Ranch Prepack), ATOMOXETINE (Bryant Ranch Prepack), ATOMOXETINE (Bryant Ranch Prepack), ATOMOXETINE (Bryant Ranch Prepack), ATOMOXETINE (Bryant Ranch Prepack), ATOMOXETINE (Bryant Ranch Prepack), ATOMOXETINE (Camber Pharmaceuticals), ATOMOXETINE (Creekwood Pharmaceuticals LLC), ATOMOXETINE (Dr. Reddy's Laboratories Limited), ATOMOXETINE (Glenmark Pharmaceuticals), ATOMOXETINE (Major Pharmaceuticals), ATOMOXETINE (NorthStar RxLLC), ATOMOXETINE (Northstar Rx LLC), ATOMOXETINE (REMEDYREPACK), ATOMOXETINE (Rising Pharma Holdings), ATOMOXETINE (Strides Pharma Science Limited), ATOMOXETINE (Teva Pharmaceuticals USA), ATOMOXETINE (Zydus Pharmaceuticals USA), ATOMOXETINE HYDROCHLORIDE (A-S Medication Solutions), ATOMOXETINE HYDROCHLORIDE (Advagen Pharma), ATOMOXETINE HYDROCHLORIDE (Apotex Corp.), ATOMOXETINE HYDROCHLORIDE (AvPAK), ATOMOXETINE HYDROCHLORIDE (AvPAK), ATOMOXETINE HYDROCHLORIDE (Golden State Medical Supply), ATOMOXETINE HYDROCHLORIDE (REMEDYREPACK)

[Classification]
Anatomical Therapeutic Chemical (ATC) classification > N NERVOUS SYSTEM > N06 PSYCHOANALEPTICS > N06B PSYCHOSTIMULANTS, AGENTS USED FOR ADHD AND NOOTROPICS > N06BA Centrally acting sympathomimetics > N06BA09 Atomoxetine
USP drug classification > Central Nervous System Agents > Attention Deficit Hyperactivity Disorder Agents, Non-amphetamines > Atomoxetine
Therapeutic category of drugs in Japan > 1  Agents affecting nervous system and sensory organs > 11  Agents affecting central nervous system > 117  Psychotropics > 1179  Others
Drug groups > Neuropsychiatric agent > DG03085  Selective norepinephrine reuptake inhibitor (NRI) > DG00970  Atomoxetine
Drug groups > Metabolizing enzyme substrate > DG01644  CYP2D6 substrate > DG00970  Atomoxetine
Target-based classification of drugs > Transporters > Solute carrier family > SLC6 > SLC6A2 (NAT1)
New drug approvals in the USA [br08319.html] > New molecular entities and new therapeutic biological products
New drug approvals in Japan [br08318.html] > Drugs with new active ingredients
New drug approvals in the USA, Europe and Japan [br08328.html] > Approval dates by FDA, EMA and PMDA
Drug metabolizing enzymes and transporters [br08309.html] > Drug metabolizing enzymes
Pharmacogenomic biomarkers [br08341.html] > Polymorphisms and mutations affecting drug response

[Comment]
Fluoxetine derivative
Treatment of attention deficit hyperactivity disorder (ADHD)
Therapeutic category: 1179
ATC code: N06BA09
Chemical structure group: DG00970
Product (DG00970): D02574<JP/US>

[Cross-references]
CAS: 82248-59-7
PubChem: 17396745
ChEBI: 331697
LigandBox: D02574
J-GLOBAL: J1.925.444E
